Pathway figure: Promising bone-related targets for rheumatoid arthritis therapy
Paper: Promising bone-related targets for rheumatoid arthritis therapy. Yongwon Choi, et al. Nat Rev Rheumatol. ;5(10):543-548. PMC2797318, F2
Candidate Homo sapiens genes, from OCR of the figure and alias matching: DKK1, LRP5, LRP6, APC, CTNNB1, SMAD1, LEF1, SMAD4

Caption: Osteoblast formation from mesenchymal progenitors is controlled by the canonical Wnt–β catenin and the BMP pathways. Engagement of plasma membrane Wnt receptors LRP5 and LRP6 and the coreceptor FZD by Wnt leads to activation of DVL, which blocks a protein complex comprising axin, APC and GSK3. This allows the translocation of β-catenin to the nucleus, where it complexes with TCF/LEF1 and binds DNA. In addition, binding of BMP to its membrane receptor complex activates a signaling cascade involving heteromeric SMAD protein complexes, which translocate to the nucleus and bind DNA. Both of these transcriptional complexes then drive osteoblastogenic gene expression programs. DKK1 and sclerostin are endogenous proteins that inhibit osteoblast differentiation by binding to the LRP receptors and blocking Wnt docking. In addition, sclerostin binds BMPs and so can potentially block this pathway too.APC, adenomatosis polyposis coli; BMP, bone morphogenetic protein; BMPR, bone morphogenetic protein receptor; CK1, casein kinase 1; DKK1, Dickkopf1; DVL, human homolog of the Drosophila dishevelled gene; FZD, frizzled; GSK3, glycogen synthase kinase 3; LRP, LDL receptor-related protein; SMAD, TCF/LEF1, T cell factor/lymphoid enhancer binding factor 1.
